Causal activity model. Organism: Mus musculus.

1. fucosyltransferase activity, enabled by Fut1 [mutant phenotype: PMID 11713270]
   occurs in: Golgi apparatus [PMID 11713270]
   part of: oligosaccharide biosynthetic process [PMID 11713270]
   provides input for step 2 (Abo glycoprotein-fucosylgalactoside alpha-N-acetylgalactosaminyltransferase activity)

2. glycoprotein-fucosylgalactoside alpha-N-acetylgalactosaminyltransferase activity, enabled by Abo [direct assay: PMID 11278752]
   occurs in: Golgi apparatus [PMID 31172184]
   part of: oligosaccharide biosynthetic process [PMID 11278752]

Gene products: Abo, Fut1

Model: Oligosaccharide biosynthetic process, ABO blood group A-like antigen 2 (Mouse)